Cofactor and Prosthetic Group Biosynthesis in Escherichia coli O26:H11 str. 11368 (part 2 of 2)
Subsystem of iECO26_1355, a genome-scale metabolic model of Escherichia coli O26:H11 str. 11368. It holds 228 reactions and 180 genes.

- 4 H+ + Uroporphyrinogen III → 4 CO2 + Coproporphyrinogen III in the cytosol. Uroporphyrinogen decarboxylase (uroporphyrinogen III) (EC 4.1.1.37), encoded by hemE [ECO26_5106].
- Coproporphyrinogen III + 2 H+ + O2 → 2 CO2 + 2 H2O + Protoporphyrinogen IX in the cytosol. Coproporphyrinogen oxidase (O2 required) (EC 1.3.3.3), encoded by hemF [ECO26_3488].
- 3 Fumarate + Protoporphyrinogen IX → Protoporphyrin + 3 Succinate in the cytosol. Protoporphyrinogen oxidase (anaerobic) (EC 1.3.3.4), encoded by hemG [ECO26_4737].
- 1.5 O2 + Protoporphyrinogen IX → 3 H2O + Protoporphyrin in the cytosol. Protoporphyrinogen oxidase (aerobic) (EC 1.3.3.4), encoded by hemG [ECO26_4737].
- 2 S-Adenosyl-L-methionine + Coproporphyrinogen III → 2 CO2 + 2 5'-Deoxyadenosine + 2 L-Methionine + Protoporphyrinogen IX in the cytosol. Oxygen Independent coproporphyrinogen-III oxidase (EC 1.3.98.3, 1.3.99.22), encoded by hemN [ECO26_4723].
- L-Glutamate + 2-Oxo-3-hydroxy-4-phosphobutanoate ⇌ 2-Oxoglutarate + O-Phospho-4-hydroxy-L-threonine in the cytosol. O-Phospho-4-hydroxy-L-threonine:2-oxoglutarate aminotransferase (EC 2.6.1.52), encoded by serC [ECO26_1033].
- 2-Oxoglutarate + H+ + Isochorismate → 2-succinyl-5-enolpyruvyl-6-hydroxy-3-cyclohexene-1-carboxylate + CO2 in the cytosol. 2-succinyl-5-enolpyruvyl-6-hydroxy-3-cyclohexene-1-carboxylate synthase (EC 2.2.1.9), encoded by menD [ECO26_3255].
- 2-succinyl-5-enolpyruvyl-6-hydroxy-3-cyclohexene-1-carboxylate → 2-Succinyl-6-hydroxy-2,4-cyclohexadiene-1-carboxylate + Pyruvate in the cytosol. 2-succinyl-6-hydroxy-2,4-cyclohexadiene 1-carboxylate synthase (EC 4.2.99.20), encoded by yfbB [ECO26_3254].
- 2-Succinyl-6-hydroxy-2,4-cyclohexadiene-1-carboxylate → H2O + O-Succinylbenzoate in the cytosol. O-succinylbenzoate-CoA synthase (EC 4.2.1.113), encoded by menC [ECO26_3252].
- ATP + CoA + O-Succinylbenzoate → AMP + Diphosphate + O-Succinylbenzoyl-CoA in the cytosol. O-succinylbenzoate-CoA ligase (EC 6.2.1.26), encoded by menE [ECO26_3251].
- H+ + O-Succinylbenzoyl-CoA → 1,4-dihydroxy-2-napthoyl-CoA + H2O in the cytosol. 1,4-dihydroxy-2-napthoyl-CoA synthase, encoded by menB [ECO26_3253].
- 1,4-dihydroxy-2-napthoyl-CoA + H2O → CoA + 1,4-Dihydroxy-2-naphthoate + H+ in the cytosol. 1,4-dihydroxy-2-napthoyl-CoA thioesterase, encoded by ybgC [ECO26_0797].
- O-Succinylbenzoyl-CoA → CoA + 1,4-Dihydroxy-2-naphthoate in the cytosol. Naphthoate synthase (EC 4.1.3.36), encoded by menB [ECO26_3253].
- H2O + O-Phospho-4-hydroxy-L-threonine → 4-Hydroxy-L-threonine + Phosphate in the cytosol. 4-Hydroxy-L-threonine synthase (EC 4.2.3.1), encoded by thrC [ECO26_0004].
- 4-Hydroxy-L-threonine + ATP → ADP + H+ + O-Phospho-4-hydroxy-L-threonine in the cytosol. 4-Hydroxy-L-threonine kinase (EC 2.7.1), encoded by thrB [ECO26_0003].
- 5-amino-1-(5-phospho-D-ribosyl)imidazole + H2O + NAD+ → 4-Amino-2-methyl-5-phosphomethylpyrimidine + 2 Formate + 3 H+ + NADH in the cytosol. 4-amino-2-methyl-5-phosphomethylpyrimidine synthetase, encoded by thiC [ECO26_5103].
- 4-Amino-2-methyl-5-phosphomethylpyrimidine + ATP → 2-Methyl-4-amino-5-hydroxymethylpyrimidine diphosphate + ADP in the cytosol. Phosphomethylpyrimidine kinase (EC 2.7.4.7), encoded by thiD [ECO26_3012].
- 2-Methyl-4-amino-5-hydroxymethylpyrimidine diphosphate + H2O → 4-Amino-2-methyl-5-phosphomethylpyrimidine + H+ + Phosphate in the cytosol. 2-Methyl-4-amino-5-hydroxymethylpyrimidine diphosphatase, encoded by cof [ECO26_0481] or ymfB [ECO26_1668].
- L-Aspartate + H+ → Beta-Alanine + CO2 in the cytosol. Aspartate 1-decarboxylase (EC 4.1.1.15, 4.1.1.11), encoded by panD [ECO26_0133].
- Beta-Alanine + ATP + (R)-Pantoate → AMP + H+ + (R)-Pantothenate + Diphosphate in the cytosol. Pantothenate synthase (EC 6.3.2.1), encoded by panC [ECO26_0135].
- ATP + (R)-Pantothenate → D-4'-Phosphopantothenate + ADP + H+ in the cytosol. Pantothenate kinase (EC 2.7.1.33), encoded by coaA [ECO26_5087].
- D-4'-Phosphopantothenate + CTP + L-Cysteine → N-((R)-4-Phosphopantothenoyl)-L-cysteine + CMP + H+ + Diphosphate in the cytosol. Phosphopantothenate-cysteine ligase (EC 6.3.2.5), encoded by dfp [ECO26_4961].
- N-((R)-4-Phosphopantothenoyl)-L-cysteine + H+ → CO2 + Pantetheine 4'-phosphate in the cytosol. Phosphopantothenoylcysteine decarboxylase (EC 4.1.1.36), encoded by dfp [ECO26_4961].
- ATP + H+ + Pantetheine 4'-phosphate → Dephospho-CoA + Diphosphate in the cytosol. Pantetheine-phosphate adenylyltransferase (EC 2.7.7.3), encoded by coaD [ECO26_4966].
- ATP + Dephospho-CoA → ADP + CoA + H+ in the cytosol. Dephospho-CoA kinase (EC 2.7.1.24), encoded by coaE [ECO26_0106].
- ATP + Dephospho-CoA → 2'-(5''-triphosphoribosyl)-3'-dephospho-CoA + Adenine in the cytosol. Triphosphoribosyl-dephospho-CoA synthase (EC 2.4.2.52), encoded by citG [ECO26_0688].
- L-Aspartate + Ubiquinone-8 → H+ + Iminoaspartate + Ubiquinol-8 in the cytosol. L-aspartate oxidase, encoded by nadB [ECO26_3621].
- Dihydroxyacetone phosphate + Iminoaspartate → 2 H2O + Phosphate + Quinolinate in the cytosol. Quinolinate synthase (EC 2.5.1.72), encoded by nadA [ECO26_0804].
- 2 H+ + 5-Phospho-alpha-D-ribose 1-diphosphate + Quinolinate → CO2 + Nicotinate D-ribonucleotide + Diphosphate in the cytosol. Nicotinate-nucleotide diphosphorylase (carboxylating) (EC 2.4.2.19), encoded by nadC [ECO26_0111].
- 5,6-Dimethylbenzimidazole + Nicotinate D-ribonucleotide → N1-(5-Phospho-alpha-D-ribosyl)-5,6-dimethylbenzimidazole + H+ + Nicotinate in the cytosol. Nicotinate-nucleotide dimethylbenzimidazole phosphoribosyltransferase (EC 2.4.2.21), encoded by cobT [ECO26_2881].
- N1-(5-Phospho-alpha-D-ribosyl)-5,6-dimethylbenzimidazole + H2O → Phosphate + N1-(alpha-D-ribosyl)-5,6-dimethylbenzimidazole in the cytosol. Alpha-ribazole 5-phosphate phosphatase (EC 3.1.3.73), encoded by cobC [ECO26_0712].
- Adenosine-GDP-cobinamide + N1-(alpha-D-ribosyl)-5,6-dimethylbenzimidazole → Adenosylcobalamin + GMP + H+ in the cytosol. Adenosylcobalamin 5'-phosphate synthase (EC 2.7.8.26), encoded by cobS [ECO26_2882].
- ATP + Cob(I)alamin + H+ ⇌ Adenosylcobalamin + Inorganic triphosphate in the cytosol. Cob(I)alamin adenosyltransferase (EC 2.5.1.17), encoded by btuR [ECO26_1834].
- ATP + Cobinamide + H+ ⇌ Adenosyl cobinamide + Inorganic triphosphate in the cytosol. Cobinamide adenyltransferase (EC 2.5.1.17), encoded by btuR [ECO26_1834].
- Adenosyl cobinamide + ATP → Adenosyl cobinamide phosphate + ADP + H+ in the cytosol. Adenosyl cobinamide kinase (EC 2.7.1.156), encoded by cobU [ECO26_2883].
- Adenosyl cobinamide phosphate + GTP + H+ → Adenosine-GDP-cobinamide + Diphosphate in the cytosol. Adenosyl cobinamide phosphate guanyltransferase (EC 2.7.7.62), encoded by cobU [ECO26_2883].
- N1-(5-Phospho-alpha-D-ribosyl)-5,6-dimethylbenzimidazole + Adenosine-GDP-cobinamide → Adenosylcobalamin-phosphate + GMP + H+ in the cytosol. Adenosylcobalamin phosphate synthase, encoded by cobS [ECO26_2882].
- Adenosylcobalamin-phosphate [cytosol] + H2O [periplasm] → Adenosylcobalamin [cytosol] + Phosphate [periplasm]. Adenosylcobalamin phosphate phosphatase, encoded by cobC [ECO26_0712].
- ATP + H2O + Nicotinate + 5-Phospho-alpha-D-ribose 1-diphosphate → ADP + Nicotinate D-ribonucleotide + Phosphate + Diphosphate in the cytosol. Nicotinic acid mononucleotide pyrophosphorylase (EC 6.3.4.21), encoded by pncB [ECO26_1058].
- L-Aspartate + Menaquinone 8 → H+ + Iminoaspartate + Menaquinol 8 in the cytosol. L-aspartate oxidase, encoded by nadB [ECO26_3621].
- L-Aspartate + Fumarate → H+ + Iminoaspartate + Succinate in the cytosol. L-aspartate oxidase (EC 1.5.99), encoded by nadB [ECO26_3621].
- L-Aspartate + O2 → Hydrogen peroxide + H+ + Iminoaspartate in the cytosol. L-aspartate oxidase (EC 1.4.3.16), encoded by nadB [ECO26_3621].
- Chorismate → 4-Hydroxybenzoate + Pyruvate in the cytosol. Chorismate pyruvate lyase (EC 4.1.3.40), encoded by ubiC [ECO26_5155].
- GTP + H2O → Cyclic pyranopterin monophosphate + Diphosphate in the cytosol. Cyclic pyranopterin monophosphate synthase (EC 4.1.99.18), encoded by moaA [ECO26_0907] and moaC [ECO26_0909].
- 2,3-dihydroxybenzoylserine + H2O → 2,3-Dihydroxybenzoate + L-Serine in the cytosol. 2,3-dihydroxybenzoylserine hydrolase, no gene assigned.
- 2,3-Dihydro-2,3-dihydroxybenzoate + NAD+ ⇌ 2,3-Dihydroxybenzoate + H+ + NADH in the cytosol. 2,3-dihydro-2,3-dihydroxybenzoate dehydrogenase (EC 1.3.1.28), encoded by entA [ECO26_0671].
- 2,3-Dihydroxybenzoate + ATP + H+ → (2,3-Dihydroxybenzoyl)adenylate + Diphosphate in the cytosol. 2,3-dihydroxybenzoate adenylate synthase (EC 2.7.7.58), encoded by entE [ECO26_0669].
- 3 (2,3-Dihydroxybenzoyl)adenylate + 3 L-seryl-AMP → 6 AMP + Enterochelin + 9 H+ in the cytosol. Enterochelin synthase, encoded by entD [ECO26_0657].
- ATP + H+ + L-Serine ⇌ Diphosphate + L-seryl-AMP in the cytosol. (L-seryl)adenylate synthase, encoded by entF [ECO26_0661].
- D-Ribulose 5-phosphate → 3,4-dihydroxy-2-butanone 4-phosphate + Formate + H+ in the cytosol. 3,4-Dihydroxy-2-butanone-4-phosphate synthase (EC 4.1.99.12), encoded by ribB [ECO26_4143].
- 4-(1-D-Ribitylamino)-5-aminouracil + 3,4-dihydroxy-2-butanone 4-phosphate → 6,7-Dimethyl-8-(1-D-ribityl)lumazine + 2 H2O + Phosphate in the cytosol. Riboflavin synthase (EC 2.5.1.9, 2.5.1.78), encoded by ribC [ECO26_2392].
- 2 6,7-Dimethyl-8-(1-D-ribityl)lumazine → 4-(1-D-Ribitylamino)-5-aminouracil + Riboflavin in the cytosol. Riboflavin synthase (EC 2.5.1.9), encoded by ribE [ECO26_0447].
- H+ + NADPH + Riboflavin → NADP+ + Reduced riboflavin in the cytosol. Flavin reductase (EC 1.5.1.41, 1.5.1.30), encoded by fre [ECO26_4743] or (cysI [ECO26_3834] and cysJ [ECO26_3835]).
- H+ + NADH + Riboflavin → NAD+ + Reduced riboflavin in the cytosol. Flavin reductase (NAD) (EC 1.5.1.41, 1.5.1.36), encoded by fre [ECO26_4743].
- ATP + Riboflavin → ADP + FMN + H+ in the cytosol. Riboflavin kinase (EC 2.7.1.26), encoded by ribF [ECO26_0025].
- ATP + FMN + H+ → FAD + Diphosphate in the cytosol. FMN adenylyltransferase (EC 2.7.7.2), encoded by ribF [ECO26_0025].
- FMN + H+ + NADH → Reduced FMN + NAD+ in the cytosol. FMN reductase (EC 1.5.1.41, 1.5.1.42, 1.5.1.36, 1.5.1.39, 1.5.1.-), encoded by ssuE [ECO26_1064] or fre [ECO26_4743].
- FMN + H+ + NADPH → Reduced FMN + NADP+ in the cytosol. FMN reductase (EC 1.5.1.38, 1.5.1.39, 1.5.1.-), encoded by fre [ECO26_4743] or ssuE [ECO26_1064] or (cysI [ECO26_3834] and cysJ [ECO26_3835]).
- ATP + 1-deoxy-D-xylulose → ADP + 1-deoxy-D-xylulose 5-phosphate + H+ in the cytosol. 1-Deoxy-D-xylulose kinase (EC 2.7.1), encoded by xylB [ECO26_5037].
- D-Erythrose 4-phosphate + H2O + NAD+ ⇌ 4-Phospho-D-erythronate + 2 H+ + NADH in the cytosol. Erythrose 4-phosphate dehydrogenase (EC 1.2.1.72), encoded by epd [ECO26_4014] or gapA [ECO26_2546].
- 4-Phospho-D-erythronate + NAD+ ⇌ H+ + NADH + 2-Oxo-3-hydroxy-4-phosphobutanoate in the cytosol. Erythronate 4-phosphate (4per) dehydrogenase (EC 1.1.1.290), encoded by pdxB [ECO26_3308].
- FAD + H+ + NADH → FADH2 + NAD+ in the cytosol. FAD reductase (EC 1.5.1.37, 1.5.1.36, 1.5.1.45), encoded by fre [ECO26_4743].
- FAD + H+ + NADPH → FADH2 + NADP+ in the cytosol. FAD reductase (EC 1.5.1.45, 1.5.1.30), encoded by cysI [ECO26_3834] and cysJ [ECO26_3835].
- ATP + GDP → AMP + H+ + Guanosine 3',5'-bis(diphosphate) in the cytosol. GDP diphosphokinase (EC 2.7.6.5), encoded by relA [ECO26_3854] or spoT [ECO26_4950].
- H2O + Guanosine 3',5'-bis(diphosphate) → GDP + Diphosphate in the cytosol. Guanosine-3',5'-bis(diphosphate) 3'-diphosphatase (EC 3.1.7.2), encoded by spoT [ECO26_4950].
- Reduced glutathione + H2O → Cys Gly + L-Glutamate in the periplasm. Glutathione hydralase (periplasmic) (EC 3.4.19.13), encoded by ggt [ECO26_4534].
- GTP + H2O → 2-Amino-4-hydroxy-6-(erythro-1,2,3-trihydroxypropyl)dihydropteridine triphosphate + Formate + H+ in the cytosol. GTP cyclohydrolase I (EC 3.5.4.16), encoded by folE [ECO26_3065].
- 2-Amino-4-hydroxy-6-(erythro-1,2,3-trihydroxypropyl)dihydropteridine triphosphate + H2O → Acetaldehyde + 6-carboxy-5,6,7,8-tetrahydropterin + H+ + Inorganic triphosphate in the cytosol. 6-carboxy-5,6,7,8-tetrahydropterin synthase (EC 4.1.2.50), encoded by ygcM [ECO26_3836].
- 6-carboxy-5,6,7,8-tetrahydropterin + H+ → 7-deaza-7-carboxyguanine + Ammonium in the cytosol. 7-deaza-7-carboxyguanine synthase (EC 4.3.99.3), no gene assigned.
- ATP + 7-deaza-7-carboxyguanine + Ammonium → ADP + H2O + H+ + Phosphate + 7-cyano-7-carbaguanine in the cytosol. 7-cyano-7-carbaguanine synthase (EC 6.3.4.20), encoded by ybaX [ECO26_0479].
- 3 H+ + 2 NADPH + 7-cyano-7-carbaguanine → 2 NADP+ + 7-aminomethyl-7-deazaguanine in the cytosol. 7-cyano-7-deazaguanine reductase (EC 1.7.1.13), encoded by yqcD [ECO26_3864].
- 2-Amino-4-hydroxy-6-(erythro-1,2,3-trihydroxypropyl)dihydropteridine triphosphate ⇌ Dihydromonapterin-triphosphate in the cytosol. Dihydroneopterin triphosphate 2'-epimerase (EC 5.1.99.), encoded by folX [ECO26_3291].
- 2-Amino-4-hydroxy-6-(erythro-1,2,3-trihydroxypropyl)dihydropteridine triphosphate + H2O → Dihydroneopterin monophosphate + H+ + Diphosphate in the cytosol. Dihydroneopterin triphosphate pyrophosphatase (EC 3.6.1.67), encoded by mutT [ECO26_0102] or nudB [ECO26_2717].
- Dihydroneopterin monophosphate + H2O → Dihydroneopterin + Phosphate in the cytosol. Dihydroneopterin monophosphate dephosphorylase (EC 3.6.1.-), no gene assigned.
- Dihydroneopterin ⇌ 6-hydroxymethyl dihydropterin + Glycolaldehyde in the cytosol. Dihydroneopterin aldolase reversible (EC 4.1.2.25), encoded by folB [ECO26_4160].
- 6-hydroxymethyl dihydropterin + ATP → 6-hydroxymethyl-dihydropterin pyrophosphate + AMP + H+ in the cytosol. 6-hydroxymethyl-dihydropterin pyrophosphokinase (EC 2.7.6.3), encoded by folK [ECO26_0145].
- Dihydroneopterin ⇌ Dihydromonapterin in the cytosol. Dihydroneopterin epimerase, encoded by folB [ECO26_4160].
- Dihydromonapterin + H+ + NADPH → NADP+ + Tetrahydromonapterin in the cytosol. Dihydromonapterin reductase, encoded by folM [ECO26_2334].
- GTP + 3 H2O → 2,5-Diamino-6-(ribosylamino)-4-(3H)-pyrimidinone 5'-phosphate + Formate + 2 H+ + Diphosphate in the cytosol. GTP cyclohydrolase II (25drapp) (EC 3.5.4.25), encoded by ribA [ECO26_1843].
- 2,5-Diamino-6-(ribosylamino)-4-(3H)-pyrimidinone 5'-phosphate + H2O + H+ → 5-Amino-6-(5'-phosphoribosylamino)uracil + Ammonium in the cytosol. Diaminohydroxyphosphoribosylaminopryrimidine deaminase (25drapp) (EC 3.5.4.26), encoded by ribD [ECO26_0446].
- 5-Amino-6-(5'-phosphoribosylamino)uracil + H+ + NADPH → 5-Amino-6-(5'-phosphoribitylamino)uracil + NADP+ in the cytosol. 5-amino-6-(5-phosphoribosylamino)uracil reductase (EC 1.1.1.193), encoded by ribD [ECO26_0446].
- 5-Amino-6-(5'-phosphoribitylamino)uracil + H2O → 4-(1-D-Ribitylamino)-5-aminouracil + Phosphate in the cytosol. Pyrimidine phosphatase (EC 3.1.3.104, 3.1.3.-), no gene assigned.
- ATP + GTP → AMP + Guanosine 3'-diphosphate 5'-triphosphate + H+ in the cytosol. GTP diphosphokinase (EC 2.7.6.5), encoded by relA [ECO26_3854].
- Guanosine 3'-diphosphate 5'-triphosphate + H2O → GTP + Diphosphate in the cytosol. Guanosine 3'-diphosphate 5'-triphosphate 3'-diphosphatase (EC 3.1.7.2), encoded by spoT [ECO26_4950].
- Guanosine 3'-diphosphate 5'-triphosphate + H2O → H+ + Phosphate + Guanosine 3',5'-bis(diphosphate) in the cytosol. Guanosine-5'-triphosphate,3'-diphosphate diphosphatase (EC 3.6.1.40, 3.6.1.11), encoded by gpp [ECO26_4808].
- 4-Methyl-5-(2-hydroxyethyl)-thiazole + ATP → 4-Methyl-5-(2-phosphoethyl)-thiazole + ADP + H+ in the cytosol. Hydroxyethylthiazole kinase (EC 2.7.1.50), encoded by thiM [ECO26_3013].
- 4-Amino-5-hydroxymethyl-2-methylpyrimidine + ATP → 4-Amino-2-methyl-5-phosphomethylpyrimidine + ADP + H+ in the cytosol. Hydroxymethylpyrimidine kinase (ATP) (EC 2.7.1.49), encoded by thiD [ECO26_3012] or pdxK [ECO26_3471].
- Chorismate ⇌ Isochorismate in the cytosol. Isochorismate synthase (EC 5.4.4.2), encoded by menF [ECO26_3256].
- H2O + Isochorismate → 2,3-Dihydro-2,3-dihydroxybenzoate + Pyruvate in the cytosol. Isochorismatase (EC 3.3.2.1), encoded by entB [ECO26_0670].
- Chorismate → Isochorismate in the cytosol. Isochorismate synthase (EC 5.4.4.2), encoded by entC [ECO26_0668].
- ATP + Lipoate → Lipoyl-AMP + Diphosphate in the cytosol. Lipoate-ATP adenylate transferase (EC 6.3.1.20, 2.7.7.63), encoded by lplA [ECO26_5592].
- Lipoyl-AMP → AMP + Lipoate (protein bound) in the cytosol. Lipoyl-adenylate protein ligase, encoded by lplA [ECO26_5592].
- H+ + Octanoyl-ACP (n-C8:0ACP) → Acyl carrier protein + Octanoate (protein bound) in the cytosol. Lipoyl(octanoyl) transferase, encoded by lipB [ECO26_0704].
- S-Adenosyl-L-methionine + Malonyl CoA → S-Adenosyl-L-homocysteine + Malonyl-CoA methyl ester in the cytosol. Malonyl-CoA methyltransferase, encoded by bioC [ECO26_0903].
- H+ + Malonyl-[acyl-carrier protein] + Malonyl-CoA methyl ester → CO2 + CoA + 3-Oxo-glutaryl-[acyl-carrier protein] methyl ester in the cytosol. 3-Oxo-glutaryl-[ACP] methyl ester synthase, encoded by fabH [ECO26_1424].
- H+ + NADPH + 3-Oxo-glutaryl-[acyl-carrier protein] methyl ester → 3-Hydroxyglutaryl-[acyl-carrier protein] methyl ester + NADP+ in the cytosol. 3-Oxo-glutaryl-[ACP] methyl ester reductase, encoded by fabG [ECO26_1426].
- 3-Hydroxyglutaryl-[acyl-carrier protein] methyl ester → Enoylglutaryl-[acyl-carrier protein] methyl ester + H2O in the cytosol. 3-Oxo-glutaryl-[ACP] methyl ester dehydratase (EC 4.2.1.59), encoded by fabZ [ECO26_0182].
- Enoylglutaryl-[acyl-carrier protein] methyl ester + H+ + NADPH → Glutaryl-[acyl-carrier protein] methyl ester + NADP+ in the cytosol. Enoylglutaryl-[ACP] methyl ester reductase (EC 1.3.1.10), encoded by fabI [ECO26_1855].
- Glutaryl-[acyl-carrier protein] methyl ester + H+ + Malonyl-[acyl-carrier protein] → Acyl carrier protein + CO2 + 3-Oxo-pimeloyl-[acyl-carrier protein] methyl ester in the cytosol. 3-Oxo-pimeloyl-[ACP] methyl ester synthase, encoded by fabB [ECO26_3311].
- H+ + NADPH + 3-Oxo-pimeloyl-[acyl-carrier protein] methyl ester → 3-Hydroxypimeloyl-[acyl-carrier protein] methyl ester + NADP+ in the cytosol. 3-Oxo-pimeloyl-[ACP] methyl ester reductase, encoded by fabG [ECO26_1426].
- 3-Hydroxypimeloyl-[acyl-carrier protein] methyl ester → Enoylpimeloyl-[acyl-carrier protein] methyl ester + H2O in the cytosol. 3-Oxo-pimeloyl-[ACP] methyl ester dehydratase (EC 4.2.1.59), encoded by fabZ [ECO26_0182].
- Enoylpimeloyl-[acyl-carrier protein] methyl ester + H+ + NADPH → NADP+ + Pimeloyl-[acyl-carrier protein] methyl ester in the cytosol. Enoylpimeloyl-[ACP] methyl ester reductase (EC 1.3.1.10), encoded by fabI [ECO26_1855].
- H2O + Pimeloyl-[acyl-carrier protein] methyl ester → Methanol + Pimeloyl-[acyl-carrier protein] in the cytosol. Pimeloyl-[ACP] methyl ester esterase (EC 3.1.1.85), encoded by bioH [ECO26_4500].
- 3-Methyl-2-oxobutanoate + H2O + 5,10-Methylenetetrahydrofolate → 2-Dehydropantoate + 5,6,7,8-Tetrahydrofolate in the cytosol. 3-methyl-2-oxobutanoate hydroxymethyltransferase (EC 2.1.2.11), encoded by panB [ECO26_0136].
- 2-Dehydropantoate + H+ + NADPH → NADP+ + (R)-Pantoate in the cytosol. 2-dehydropantoate 2-reductase (EC 1.1.1.169), encoded by panE [ECO26_0457] or ilvC [ECO26_4812].
- H2O + NAD+ → AMP + 2 H+ + NMN in the cytosol. NAD diphosphatase (EC 3.6.1.22, 3.6.1.9), encoded by nudC [ECO26_5105] or ligA [ECO26_3464].
- ATP + H+ + NMN → NAD+ + Diphosphate in the cytosol. Nicotinamide-nucleotide adenylyltransferase (EC 2.7.7.18, 2.7.7.1), encoded by nadR [ECO26_5596] or nadD [ECO26_0713].
- H2O + NMN → Ammonium + Nicotinate D-ribonucleotide in the cytosol. Nicotinamide-nucleotide amidase (EC 3.5.1.42), no gene assigned.
- H2O + NMN → H+ + Nicotinamide + Alpha-D-Ribose 5-phosphate in the cytosol. NMN nucleosidase (EC 3.2.2.14), no gene assigned.
- H2O + Nicotinamide → Nicotinate + Ammonium in the cytosol. Nicotinamidase (EC 3.5.1.19), encoded by pncA [ECO26_2543].
- ATP + NAD+ → ADP + H+ + NADP+ in the cytosol. NAD kinase (EC 2.7.1.23), encoded by yfjB [ECO26_3656].
- H2O + NAD+ → ADPribose + H+ + Nicotinamide in the cytosol. NAD nucleosidase (EC 3.5.1.-, 3.2.2.5, 3.2.2.6), no gene assigned.
- H2O + NADP+ → NAD+ + Phosphate in the cytosol. NADP phosphatase (EC 3.1.3.2, 3.1.3.-, 3.1.3.1), no gene assigned.
- ATP + Deamino-NAD+ + Ammonium → AMP + H+ + NAD+ + Diphosphate in the cytosol. NAD synthase (nh3) (EC 6.3.5.1, 6.3.1.5), encoded by nadE [ECO26_2515].
- ATP + H+ + Octanoate (n-C8:0) → AMP + Octanoate (protein bound) + Diphosphate in the cytosol. Octanoate non-lipoylated apo domain ligase, encoded by lplA [ECO26_5592].
- ATP + Thiamin → ADP + H+ + Thiamin monophosphate in the cytosol. Thiamine kinase (EC 2.7.1.89), encoded by ycfN [ECO26_1439].
- S-Adenosyl-L-methionine + NADPH + L-Tyrosine → P-Cresol + 5'-Deoxyadenosine + Dehydroglycine + H+ + L-Methionine + NADP+ in the cytosol. Tyrosine lyase (EC 4.1.99.19), encoded by thiG [ECO26_5099].
- D-biotin d-sulfoxide + H+ + NADH → Biotin + H2O + NAD+ in the cytosol. Biotin sulfoxide reductase, encoded by bisC [ECO26_5050].
- H2O + NMN → Phosphate + N Ribosylnicotinamide in the extracellular space. Nmn hydrolysis (EC 3.1.3.5, 3.1.3.-), encoded by ygcM [ECO26_3836].
- ATP + N Ribosylnicotinamide → ADP + H+ + NMN in the cytosol. Ribosylnicotinamide kinase (EC 2.7.1.22), encoded by nadR [ECO26_5596].
- D-biotin d-sulfoxide + H+ + NADPH → Biotin + H2O + NADP+ in the cytosol. Biotin sulfoxide reductase (EC 1.-.-.-), encoded by bisC [ECO26_5050].